RHEA:17817: UDP-3-O-(3-hydroxymyristoyl)glucosamine N-acyltransferase

Enzyme classification: EC 2.3.1.191, UDP-3-O-(3-hydroxymyristoyl)glucosamine N-acyltransferase
Equation: UDP-3-O-[(3R)-3-hydroxytetradecanoyl]-alpha-D-glucosamine + (3R)-hydroxytetradecanoyl-[ACP] = UDP-2-N,3-O-bis[(3R)-3-hydroxytetradecanoyl]-alpha-D-glucosamine + holo-[ACP] + H(+)
Left side:
- UDP-3-O-[(3R)-3-hydroxytetradecanoyl]-alpha-D-glucosamine [UDP-3-O-[(3R)-3-hydroxytetradecanoyl]-α-D-glucosamine(1−)]: CHEBI:71573; formula C29H50N3O18P2, charge -1; SMILES CCCCCCCCCCC[C@@H](O)CC(=O)O[C@@H]1[C@@H]([NH3+])[C@@H](OP(=O)([O-])OP(=O)([O-])OC[C@H]2O[C@@H](n3ccc(=O)[nH]c3=O)[C@H](O)[C@@H]2O)O[C@H](CO)[C@H]1O
- (3R)-hydroxytetradecanoyl-[ACP]: GENERIC:9646; reactive part O-(S-3R-hydroxytetradecanoylpantetheine-4'-phosphoryl)-L-serine residue (CHEBI:78474)
Right side:
- UDP-2-N,3-O-bis[(3R)-3-hydroxytetradecanoyl]-alpha-D-glucosamine [UDP-2,3-bis[(3R)-3-hydroxytetradecanoyl]-α-D-glucosamine(2−)]: CHEBI:78847; formula C43H75N3O20P2, charge -2; SMILES CCCCCCCCCCC[C@@H](O)CC(=O)N[C@H]1[C@@H](OP(=O)([O-])OP(=O)([O-])OC[C@H]2O[C@@H](n3ccc(=O)[nH]c3=O)[C@H](O)[C@@H]2O)O[C@H](CO)[C@@H](O)[C@@H]1OC(=O)C[C@H](O)CCCCCCCCCCC
- holo-[ACP]: GENERIC:9685; reactive part O-(pantetheine-4'-phosphoryl)-L-serine residue (CHEBI:64479)
- H(+) [hydron]: CHEBI:15378; formula H, charge 1; SMILES [H+]
Reaction SMILES (left to right): CCCCCCCCCCC[C@@H](O)CC(=O)O[C@@H]1[C@@H]([NH3+])[C@@H](OP(=O)([O-])OP(=O)([O-])OC[C@H]2O[C@@H](N3C=CC(=O)NC3=O)[C@H](O)[C@@H]2O)O[C@H](CO)[C@H]1O.*N[C@@H](COP(=O)([O-])OCC(C)(C)[C@@H](O)C(=O)NCCC(=O)NCCSC(=O)C[C@H](O)CCCCCCCCCCC)C(*)=O>>CCCCCCCCCCC[C@@H](O)CC(=O)N[C@H]1[C@@H](OP(=O)([O-])OP(=O)([O-])OC[C@H]2O[C@@H](N3C=CC(=O)NC3=O)[C@H](O)[C@@H]2O)O[C@H](CO)[C@@H](O)[C@@H]1OC(=O)C[C@H](O)CCCCCCCCCCC.*N[C@@H](COP(=O)([O-])OCC(C)(C)[C@@H](O)C(=O)NCCC(=O)NCCS)C(*)=O.[H+]
Status: approved, chemically balanced.
Gene Ontology function: GO:0103118 UDP-3-O-[(3R)-3-hydroxyacyl]-glucosamine N-acyltransferase activity
Cross-references: EcoCyc UDPHYDROXYMYRGLUCOSAMNACETYLTRANS-RXN; MetaCyc UDPHYDROXYMYRGLUCOSAMNACETYLTRANS-RXN; KEGG R04550
Specific form of: a UDP-3-O-[(3R)-3-hydroxyacyl]-alpha-D-glucosamine + a (3R)-hydroxyacyl-[ACP] = a UDP-2-N,3-O-bis[(3R)-3-hydroxyacyl]-alpha-D-glucosamine + holo-[ACP] + H(+) (RHEA:53836)

Enzymes curated in Swiss-Prot (24 proteins, 24 organisms):
- Escherichia coli (strain K12): lpxD, UDP-3-O-(3-hydroxymyristoyl)glucosamine N-acyltransferase (P21645; experimental; PMID:18422345, PMID:19655786, PMID:8444173)
- Blochmanniella floridana: lpxD, UDP-3-O-(3-hydroxymyristoyl)glucosamine N-acyltransferase (Q7VRD6; by sequence model)
- Blochmanniella pennsylvanica (strain BPEN): lpxD, UDP-3-O-(3-hydroxymyristoyl)glucosamine N-acyltransferase (Q493C2; by sequence model)
- Escherichia coli (strain UTI89 / UPEC): lpxD, UDP-3-O-(3-hydroxymyristoyl)glucosamine N-acyltransferase (Q1RG10; by sequence model)
- Escherichia coli O157:H7: lpxD, UDP-3-O-(3-hydroxymyristoyl)glucosamine N-acyltransferase (P65323; by sequence model)
- Escherichia coli O6:H1 (strain CFT073 / ATCC 700928 / UPEC): lpxD, UDP-3-O-(3-hydroxymyristoyl)glucosamine N-acyltransferase (P65322; by sequence model)
- Escherichia coli O6:K15:H31 (strain 536 / UPEC): lpxD, UDP-3-O-(3-hydroxymyristoyl)glucosamine N-acyltransferase (Q0TLF4; by sequence model)
- Pectobacterium atrosepticum (strain SCRI 1043 / ATCC BAA-672) (Erwinia carotovora subsp. atroseptica): lpxD, UDP-3-O-(3-hydroxymyristoyl)glucosamine N-acyltransferase (Q6D8D3; by sequence model)
- Photorhabdus laumondii subsp. laumondii (strain DSM 15139 / CIP 105565 / TT01) (Photorhabdus luminescens subsp. laumondii): lpxD, UDP-3-O-(3-hydroxymyristoyl)glucosamine N-acyltransferase (Q7N8N7; by sequence model)
- Salmonella choleraesuis (strain SC-B67): lpxD, UDP-3-O-(3-hydroxymyristoyl)glucosamine N-acyltransferase (Q57T29; by sequence model)
- Salmonella paratyphi A (strain ATCC 9150 / SARB42): lpxD, UDP-3-O-(3-hydroxymyristoyl)glucosamine N-acyltransferase (Q5PD75; by sequence model)
- Salmonella typhi: lpxD, UDP-3-O-(3-hydroxymyristoyl)glucosamine N-acyltransferase (P0A1X5; by sequence model)
- Salmonella typhimurium (strain LT2 / SGSC1412 / ATCC 700720): lpxD, UDP-3-O-(3-hydroxymyristoyl)glucosamine N-acyltransferase (P0A1X4; by sequence model)
- Shigella boydii serotype 4 (strain Sb227): lpxD, UDP-3-O-(3-hydroxymyristoyl)glucosamine N-acyltransferase (Q325W1; by sequence model)
- Shigella dysenteriae serotype 1 (strain Sd197): lpxD, UDP-3-O-(3-hydroxymyristoyl)glucosamine N-acyltransferase (Q32JT0; by sequence model)
- Shigella flexneri: lpxD, UDP-3-O-(3-hydroxymyristoyl)glucosamine N-acyltransferase (P65324; by sequence model)
- Shigella sonnei (strain Ss046): lpxD, UDP-3-O-(3-hydroxymyristoyl)glucosamine N-acyltransferase (Q3Z5H9; by sequence model)
- Sodalis glossinidius (strain morsitans): lpxD, UDP-3-O-(3-hydroxymyristoyl)glucosamine N-acyltransferase (Q2NRL7; by sequence model)
- Wigglesworthia glossinidia brevipalpis: lpxD, UDP-3-O-(3-hydroxymyristoyl)glucosamine N-acyltransferase (Q8D2H2; by sequence model)
- Yersinia enterocolitica: lpxD, UDP-3-O-(3-hydroxymyristoyl)glucosamine N-acyltransferase (P32203; by sequence model)
- Yersinia pestis: lpxD, UDP-3-O-(3-hydroxymyristoyl)glucosamine N-acyltransferase (P58611; by sequence model)
- Yersinia pestis bv. Antiqua (strain Antiqua): lpxD, UDP-3-O-(3-hydroxymyristoyl)glucosamine N-acyltransferase (Q1CAM4; by sequence model)
- Yersinia pestis bv. Antiqua (strain Nepal516): lpxD, UDP-3-O-(3-hydroxymyristoyl)glucosamine N-acyltransferase (Q1CFF7; by sequence model)
- Yersinia pseudotuberculosis serotype I (strain IP32953): lpxD, UDP-3-O-(3-hydroxymyristoyl)glucosamine N-acyltransferase (Q667J9; by sequence model)

Literature: PMID:19655786, PMID:17360522, PMID:18456814, PMID:22381368, PMID:18422345, PMID:8366125, PMID:8444173
